Increased, secrection of FSH from anterior pituitary leads to Hyperplasia, ovarian epithelium
Key event relationship 1091, AOP-Wiki
Upstream event: Increased, secrection of FSH from anterior pituitary
Downstream event: Hyperplasia, ovarian epithelium

Part of:
- Antiestrogen activity leading to ovarian adenomas and granular cell tumors in the mouse (AOP 165)